PCDHB11
Organism: Homo sapiens
Protein name: Protocadherin beta-11

Receptors in cell-cell communication lists:
- PCDHB11 (Protocadherin beta-11): listed by CellChatDB v2, ConnectomeDB2025; PCDH signalling; cell-cell contact; PMID 35253643, 32694982, 27068704